Gene cluster studied by experiment.
Organism: uncultured bacterium
Genome: LR131282.1, 26-32565
Loci: VDS02584.1-VDS02614.1
Evidence: fosmid library screen, lectin binding assay
PMID: 31275257

Genes in order:

VDS02584.1, 156-977 (+): tRNA dihydrouridine synthase B
VDS02585.1, 992-1972 (-): FIG00403590: hypothetical protein
VDS02586.1, 1963-2973 (-): NAD-dependent epimerase/dehydratase family protein
VDS02587.1, 2978-3880 (-): transporter, TC 2.A.4.7.2
VDS02588.1, 4029-6179 (+): 3'-to-5' exoribonuclease RNase R
VDS02589.1, 6259-6390 (-): hypothetical protein
VDS02590.1, 6479-7384 (+): Serine acetyltransferase
VDS02591.1, 7605-8750 (-): Lactaldehyde reductase
VDS02592.1, 8792-9601 (-): Rhamnulose-1-phosphate aldolase
VDS02593.1, 9628-10638 (-): transporter, TC 2.A.7.6.1
VDS02594.1, 10704-11957 (-): L-rhamnose isomerase
VDS02595.1, 11964-13442 (-): Rhamnulokinase
VDS02596.1, 13469-13630 (+): hypothetical protein
VDS02597.1, 13605-14498 (+): transcription factor, HTH_AraC,HTH_AraC,DBD-SUPERFAMILY + 0036286,DBD-SUPERFAMILY + 0035607
VDS02598.1, 14579-17995 (-): CAZyme, CBM67 + GH78
VDS02599.1, 18530-18850 (+): FIG00405022: hypothetical protein
VDS02600.1, 18876-19745 (+): transporter, TC 9.B.2.1.5
VDS02601.1, 19774-20346 (+): FIG00403233: hypothetical protein
VDS02602.1, 20396-21010 (+): FIG00403233: hypothetical protein
VDS02603.1, 21022-21474 (+): hypothetical protein
VDS02604.1, 21489-21731 (+): hypothetical protein
VDS02605.1, 21738-21947 (+): transcription factor, HTH_3,DBD-SUPERFAMILY + 0043143
VDS02606.1, 22010-23218 (-): transcription factor, MarR,DBD-SUPERFAMILY + 0043935
VDS02607.1, 23572-24600 (+): Sialic acid-induced transmembrane protein YjhT(NanM), possible mutarotase
VDS02608.1, 24692-25609 (+): N-acetylneuraminate lyase
VDS02609.1, 25620-26804 (+): N-acylglucosamine 2-epimerase
VDS02610.1, 26894-28081 (+): transporter, TC 2.A.1.32.1
VDS02611.1, 28164-28547 (+): Protein yjgK
VDS02612.1, 28563-30185 (+): CAZyme, CBM93 + GH33
VDS02613.1, 30409-30945 (-): Mobile element protein
VDS02614.1, 31002-31418 (-): transcription factor, HTH_11,DBD-SUPERFAMILY + 0039939

Name of this entry: host glycan degradation locus of uncultured bacterium (PUL0103).